MNXR200822: reaction in the MetaNetX namespace

Reaction: holo-[ACP] (MNXM1091285) + 2,4-dihydroxy-6-[(3E,5E,7E)-2-oxonona-3,5,7-trienyl]benzaldehyde (MNXM1119275) + 4 CO2 (MNXM13) + A (MNXM35) + 4 CoA (MNXM727276) + H2O (WATER) = AH2 (MNXM1105763) + 4 malonyl-CoA (MNXM1106093) + (2E,4E,6E)-octa-2,4,6-trienyl-[ACP] (MNXM1563214)
Not balanced or not checked.
Compounds:
- holo-[ACP] (MNXM1091285; rheaG:9685)
- 2,4-dihydroxy-6-[(3E,5E,7E)-2-oxonona-3,5,7-trienyl]benzaldehyde (MNXM1119275; chebi:155862), C16H15O4, charge -1, SMILES C/C=C/C=C/C=C/C(=O)CC1=C(C=O)C(O)=CC([O-])=C1
- CO2 (MNXM13; chebi:16526), CO2, charge 0, SMILES O=C=O
- A (MNXM35; chebi:13193), H4*, charge 0, SMILES [H][*]([H])([H])[H]
- CoA (MNXM727276; chebi:57287), C21H32N7O16P3S, charge -4, SMILES CC(C)(COP(=O)([O-])OP(=O)([O-])OC[C@H]1O[C@@H](N2C=NC3=C2N=CN=C3N)[C@H](O)[C@@H]1OP(=O)([O-])[O-])[C@@H](O)C(=O)NCCC(=O)NCCS
- H2O (WATER; mnx:WATER), H2O, charge 0, SMILES [H]O[H]
- AH2 (MNXM1105763; chebi:17499), H4*, charge 0, SMILES [H][*]([H])([H])[H]
- malonyl-CoA (MNXM1106093; chebi:57384), C24H33N7O19P3S, charge -5, SMILES CC(C)(COP(=O)([O-])OP(=O)([O-])OC[C@H]1O[C@@H](N2C=NC3=C2N=CN=C3N)[C@H](O)[C@@H]1OP(=O)([O-])[O-])[C@@H](O)C(=O)NCCC(=O)NCCSC(=O)CC(=O)[O-]
- (2E,4E,6E)-octa-2,4,6-trienyl-[ACP] (MNXM1563214; rheaG:16617)

The same reaction in each source database:
- Rhea 64524: (2E,4E,6E)-octa-2,4,6-trienyl-[ACP] + 4 malonyl-CoA + AH2 + 3 H(+) = 2,4-dihydroxy-6-[(3E,5E,7E)-2-oxonona-3,5,7-trienyl]benzaldehyde + holo-[ACP] + A + 4 CO2 + 4 CoA + H2O
